Possible Homo sapiens genes, matched automatically to the figure's text: PDIA6, RCN1, PRKCSH, P4HB, HSP90B1, APOA4, SERPINA1, A1BG, SPARC, PLG, AMBP, VEGFA, EGF, RBP4, AGT, TGFB1
Possible Mus musculus genes, matched automatically to the figure's text: Pdia6, Rcn1, Prkcsh, P4hb, Hsp90b1, Apoa4, A1bg, Sparc, Plg, Ambp, Vegfa, Egf, Rbp4, Agt, Tgfb1

Caption: The figure represents the interactions among the four drugs and PCOS subnetwork No.2. The ellipses show the PCOS-related proteins, octagons represent the drugs, and the squares depict pathways. The shared proteins between PCOS subnetwork No.2 and the four drugs (Metformin, Pioglitazone, Letrozole, and Spironolactone) are red. PCOS-drugs interactions are shown by edges in four colors, including red for metformin, orange for spironolactone, green for pioglitazone, and violet for letrozole. The light blue lines indicate the interactions of the PI3K-AKT pathway. Yellow nodes and black edges indicate the PCOS-related proteins' interactions in subnetwork No.2 that are not shared with drug-related proteins
Paper: Repurposing new drug candidates and identifying crucial molecules underlying PCOS Pathogenesis Based On Bioinformatics Analysis. Zeinab Dehghan, et al. Daru. 2021 Dec;29(2):353-366. PMC8416576, F4
Pathway figure: Repurposing new drug candidates and identifying crucial molecules underlying PCOS Pathogenesis Based On Bioinformatics Analysis
